LINC01943 (Homo sapiens): relations recorded in Comparative Toxicogenomics Database

LINC01943 is affected by methylisothiazolinone [PMID 31629900].